# Lipid-A-disaccharide synthase (lpxB, b0182, UniProt P10441)

Organism: Escherichia coli K-12 MG1655
EC: 2.4.1.182
General function: Involved in lipid-A-disaccharide synthase activity
Specific function: Condensation of UDP-2,3-diacylglucosamine and 2,3- diacylglucosamine-1-phosphate to form lipid A disaccharide, a precursor of lipid A, a phosphorylated glycolipid that anchors the lipopolysaccharide to the outer membrane of the cell

## Pathways
Lipopolysaccharide biosynthesis (PW000831); lipopolysaccharide biosynthesis II (PW001905); lipopolysaccharide biosynthesis III (PW002059)

## Reactions
2,3-bis[(3R)-3-hydroxymyristoyl]-α-D-glucosaminyl 1-phosphate + UDP-2-N,3-O-bis[(3R)-3-hydroxytetradecanoyl]-α-D-glucosamine => Uridine 5'-diphosphate + Hydrogen ion + (2-N,3-O-bis(3-hydroxytetradecanoyl)-beta-D-glucosaminyl)-(1->6)-(2-N,3-O-bis(3-hydroxytetradecanoyl)-beta-D-glucosaminyl phosphate)

## Metabolites
2,3,2',3'-Tetrakis(3-hydroxytetradecanoyl)-D-glucosaminyl-1,6-beta-D-glucosamine 1-phosphate; 2,3-bis((3R)-3-hydroxymyristoyl)-beta-D-glucosaminyl 1-phosphate; 2,3-Bis(3-hydroxytetradecanoyl)-beta-D-glucosaminyl 1-phosphate; 2,3-bis(3-Hydroxytetradecanoyl)-D-glucosaminyl-1,6-beta-D-2,3-bis(3-hydroxytetradecanoyl)-beta-D-glucosaminyl 1-phosphate; 2,3-bis[(3R)-3-hydroxymyristoyl]-α-D-glucosaminyl 1-phosphate; Hydrogen ion; UDP-2,3-Bis(3-hydroxytetradecanoyl)glucosamine; UDP-2-N,3-O-bis[(3R)-3-hydroxytetradecanoyl]-α-D-glucosamine; Uridine 5'-diphosphate

## Gene Ontology
Function: catalytic activity; lipid-A-disaccharide synthase activity; transferase activity; transferase activity, transferring glycosyl groups; UDP-glycosyltransferase activity
Process: lipid A biosynthetic process; metabolic process; organophosphate metabolic process; phospholipid biosynthetic process; phospholipid metabolic process

## References
PMID 9278503, PMID 3277952, PMID 2824445, PMID 16738553, PMID 3316192